Compound: Diethylthiophosphoric acid
KEGG compound C06607
Also called: DETP

## Properties
* Formula: C4H11O3PS
* Exact mass: 170.0167
* Mol weight: 170.17

## Reactions
* Parathion + H2O <=> Diethylthiophosphoric acid + 4-Nitrophenol (R05421, EC 3.1.8.1)
* Aminoparathion + H2O <=> Diethylthiophosphoric acid + 4-Hydroxyaniline (R05485)
* Diethylthiophosphoric acid + H2O <=> Diethylphosphoric acid + Hydrogen sulfide (R05486)

## Pathways
* Aminobenzoate degradation (map00627)

## Cross-references
* CAS: 5871-17-0
* PubChem: 8833
* ChEBI: 28006
* PDB-CCD: DPJ[PDBj]
* NIKKAJI: J81.110F
